KIF5A mutation
KEGG variant 3798v1, Homo sapiens
Type: Loss of function
Gene: KIF5A  kinesin heavy chain isoform 5A isoform 1

Variations
  mutations; OmimVar: 602821

Networks
  Cytoskeleton in neurons (nt06541)

Diseases
  Hereditary spastic paraplegia (H00266)
  Neonatal intractable myoclonus (H02819)

References
  Nicolas A et al. Genome-wide Analyses Identify KIF5A as a Novel ALS Gene. Neuron 97:1268-1283.e6 (2018) doi:10.1016/j.neuron.2018.02.027
  Reid E et al. A kinesin heavy chain (KIF5A) mutation in hereditary spastic paraplegia (SPG10). Am J Hum Genet 71:1189-94 (2002) doi:10.1086/344210
  Duis J et al. KIF5A mutations cause an infantile onset phenotype including severe myoclonus with evidence of mitochondrial dysfunction. Ann Neurol 80:633-7 (2016) doi:10.1002/ana.24744
